3-demethylubiquinone-10 + NADPH + 2 H(+) = 3-demethylubiquinol-10 + NADP(+)
Rhea reaction RHEA:83247

Left side:
- 3-demethylubiquinone-10 [3-demethylubiquinone-10(1−)]: CHEBI:231824; formula C58H87O4, charge -1; SMILES COC1=C([O-])C(=O)C(C)=C(C/C=C(\C)CC/C=C(\C)CC/C=C(\C)CC/C=C(\C)CC/C=C(\C)CC/C=C(\C)CC/C=C(\C)CC/C=C(\C)CC/C=C(\C)CCC=C(C)C)C1=O
- NADPH [NADPH(4−)]: CHEBI:57783; formula C21H26N7O17P3, charge -4; SMILES NC(=O)C1=CN([C@@H]2O[C@H](COP(=O)([O-])OP(=O)([O-])OC[C@H]3O[C@@H](n4cnc5c(N)ncnc54)[C@H](OP(=O)([O-])[O-])[C@@H]3O)[C@@H](O)[C@H]2O)C=CC1
- 2 x H(+) [hydron]: CHEBI:15378; formula H, charge 1; SMILES [H+]
Right side:
- 3-demethylubiquinol-10: CHEBI:64182; formula C58H90O4, charge 0; SMILES COc1c(O)c(O)c(C)c(C/C=C(\C)CC/C=C(\C)CC/C=C(\C)CC/C=C(\C)CC/C=C(\C)CC/C=C(\C)CC/C=C(\C)CC/C=C(\C)CC/C=C(\C)CCC=C(C)C)c1O
- NADP(+) [NADP(3−)]: CHEBI:58349; formula C21H25N7O17P3, charge -3; SMILES NC(=O)c1ccc[n+]([C@@H]2O[C@H](COP(=O)([O-])OP(=O)([O-])OC[C@H]3O[C@@H](n4cnc5c(N)ncnc54)[C@H](OP(=O)([O-])[O-])[C@@H]3O)[C@@H](O)[C@H]2O)c1
Reaction SMILES (left to right): COC1=C([O-])C(=O)C(C)=C(C/C=C(\C)CC/C=C(\C)CC/C=C(\C)CC/C=C(\C)CC/C=C(\C)CC/C=C(\C)CC/C=C(\C)CC/C=C(\C)CC/C=C(\C)CCC=C(C)C)C1=O.NC(=O)C1=CN([C@@H]2O[C@H](COP(=O)([O-])OP(=O)([O-])OC[C@H]3O[C@@H](N4C=NC5=C4N=CN=C5N)[C@H](OP(=O)([O-])[O-])[C@@H]3O)[C@@H](O)[C@H]2O)C=CC1.[H+].[H+]>>COC1=C(O)C(C/C=C(\C)CC/C=C(\C)CC/C=C(\C)CC/C=C(\C)CC/C=C(\C)CC/C=C(\C)CC/C=C(\C)CC/C=C(\C)CC/C=C(\C)CCC=C(C)C)=C(C)C(O)=C1O.NC(=O)C1=CC=C[N+]([C@@H]2O[C@H](COP(=O)([O-])OP(=O)([O-])OC[C@H]3O[C@@H](N4C=NC5=C4N=CN=C5N)[C@H](OP(=O)([O-])[O-])[C@@H]3O)[C@@H](O)[C@H]2O)=C1
Status: approved, chemically balanced.
Gene Ontology function: GO:0008753 NADPH dehydrogenase (quinone) activity
Specific form of: a 3-demethylubiquinone + NADPH + 2 H(+) = a 3-demethylubiquinol + NADP(+) (RHEA:83239)

Enzymes curated in Swiss-Prot (4 proteins, 4 organisms):
- Homo sapiens (Human): RTN4IP1, NAD(P)H oxidoreductase RTN4IP1, mitochondrial (Q8WWV3; experimental; PMID:37884807)
- Bos taurus (Bovine): RTN4IP1, NAD(P)H oxidoreductase RTN4IP1, mitochondrial (Q0VC50; by similarity)
- Danio rerio (Zebrafish) (Brachydanio rerio): rtn4ip1, NAD(P)H oxidoreductase RTN4IP1, mitochondrial (Q7T3C7; by similarity)
- Mus musculus (Mouse): Rtn4ip1, NAD(P)H oxidoreductase RTN4IP1, mitochondrial (Q924D0; by similarity)

Literature: PMID:37884807
